Defective MMADHC causes MMAHCD

Organism: Homo sapiens
Source: Reactome R-HSA-3359473

Defects in MMADHC cause methylmalonic aciduria and homocystinuria type cblD (MMAHCD; MIM:277410), a disorder of cobalamin metabolism characterized by decreased levels of the coenzymes adenosylcobalamin (AdoCbl) and methylcobalamin (MeCbl) (Coelho et al. 2008).
Evidence (PubMed): 18385497

Parent pathway: Defects in cobalamin (B12) metabolism

Steps:

Reaction 1: Defective MMADHC does not bind MMACHC:B12r
Failed reaction: it does not take place, and no products form. Normal inputs: MMACHC:cob(II)alamin + MMADHC mutants
Location: cytosol
MMACHC:B12r (cob(II)alamin, vitamin B12r) binding to methylmalonic aciduria and homocystinuria type D protein (MMADHC) represents a branch point in the targeted delivery of B12r to either cytosolic or mitochondrial enzymes requiring this cofactor (Mah et al. 2013, Plesa et al. 2011, Deme et al. 2012). Both MMACHC and MMADHC are implicated in the intracellular transport of cobalamins but exact details of the mechanisms involved remain unclear.
Defects in MMADHC cause methylmalonic aciduria and homocystinuria type cblD (MMAHCD; MIM:277410), a disorder of cobalamin metabolism characterized by decreased levels of the coenzymes adenosylcobalamin (AdoCbl) and methylcobalamin (MeCbl) (Coelho et al. 2008). There are 3 biochemical phenotypes for this disorder; sufferers with homocystinuria (mutants L259P, T182N and Y249C), methylmalonic aciduria (mutants S20*, and R54*), and combined homocystinuria and methylmalonic aciduria (mutants R250* and Y140*) (Coelho et al. 2008, Suormala et al. 2004).
Where:
  MMACHC:cob(II)alamin = complex of MMACHC, B12r
  B12r = cob(II)alamin
  MMADHC mutants = any of MMADHC L259P, MMADHC R250*, MMADHC R54*, MMADHC S20*, MMADHC T182N, MMADHC Y140*, MMADHC Y249C
Evidence (PubMed): 15292234, 22832074, 18385497, 21071249, 23270877

Members (2): MMACHC, MMADHC